ModelSEED biochemistry: compounds

6-formyl-H2-pterin (cpd26169): formula C7H5N5O2, charge 0, mass 191.0; SMILES Nc1nc2ncc(C=O)nc2c(=O)[nH]1; InChIKey LLJAQDVNMGLRBD-UHFFFAOYSA-N; synonyms 2-amino-4-hydroxy-6-formylpteridine; 6-formylpterin; MetaCyc CPD0-1471
pteroyl-alpha-glutamylglutamate (cpd26170): formula C24H29N9O8, charge -2, mass 570.0; SMILES NC(=O)CC[C@H](NC(=O)c1ccc(NC[C@H]2CNc3nc(N)[nH]c(=O)c3N2)cc1)C(=O)N[C@@H](CCC(=O)[O-])C(=O)[O-]; InChIKey QYAKHYSHSGPDEY-KKUMJFAQSA-L; synonyms pteroyl-alpha-glutamylglutamic acid; tetrahydropteroyl-alpha-glutamylglutamate; tetrahydropteroyl-alpha-glutamylglutamic acid; MetaCyc CPD0-1472
pteroyl-gamma-glutamyl-gamma-glutamylglutamate (cpd26171): formula C29H29N9O12, charge -4, mass 713.0; SMILES Nc1nc2ncc(CNc3ccc(C(=O)N[C@@H](CCC(=O)N[C@@H](CCC(=O)N[C@@H](CCC(=O)[O-])C(=O)[O-])C(=O)[O-])C(=O)[O-])cc3)nc2c(=O)[nH]1; InChIKey WOLQREOUPKZMEX-BZSNNMDCSA-J; synonyms pteroyl-gamma-glutamyl-gamma-glutamylglutamic acid; MetaCyc CPD0-1473
5-methyl-tetrahydropteroyl-alpha-glutamylglutamate (cpd26172): formula C25H29N8O9, charge -3; SMILES CN1c2c(nc(N)[nH]c2=O)NC[C@@H]1CNc1ccc(C(=O)N[C@@H](CCC(=O)[O-])C(=O)N[C@@H](CCC(=O)[O-])C(=O)[O-])cc1; InChIKey RGFUEUKHALUKCT-JYJNAYRXSA-K; MetaCyc CPD0-1474
2-chloro-L-alanine (cpd26173): formula C3H5ClNO2, charge -1, mass 123.0; SMILES CC(N)(Cl)C(=O)[O-]; InChIKey YIQPUJZXAGQSKG-VKHMYHEASA-M; MetaCyc CPD0-1475
1H-Indole-3-propanamide, alpha-amino-N-hydroxy- (cpd26174): formula C11H14N3O2, charge 1, mass 219.0; SMILES [NH3+][C@@H](Cc1c[nH]c2ccccc12)C(=O)NO; InChIKey LBMAEBPZXXNKMZ-VIFPVBQESA-O; synonyms L-tryptophanhydroxamate; alpha-amino-N-hydroxy-1H-Indole-3-propanamide; tryptophanhydroxamate; MetaCyc CPD0-1480
S-adenosyl-L-ethionine (cpd26176): formula C16H25N6O5S, charge 1, mass 412.0; SMILES CC[S+](CC[C@H]([NH3+])C(=O)[O-])C[C@H]1O[C@@H](n2cnc3c(N)ncnc32)[C@H](O)[C@@H]1O; InChIKey UBQZUBPODLPCFG-PIBDHAAFSA-O; MetaCyc CPD0-1482
8-keto-7-aminoperlagonate (cpd26177): formula C9H14NO3, charge -1, mass 185.0; SMILES CC(=O)C(=N)CCCCCC(=O)[O-]; InChIKey SPEOMSNDOPIARV-UHFFFAOYSA-M; synonyms 8-keto-7-aminoperlagonic acid; MetaCyc CPD0-1483
S-adenosyl-L-(2 hydroxyl-4-methylthio)butyrate (cpd26178): formula C15H21N5O6S, charge 0, mass 399.0; SMILES C[S+](CCC(O)C(=O)[O-])C[C@H]1O[C@@H](n2cnc3c(N)ncnc32)[C@H](O)[C@@H]1O; InChIKey GELKSNHUZCIFIM-YDBXVIPQSA-N; synonyms S-adenosyl-L-(2 hydroxyl-4-methylthio)butanoate; S-adenosyl-L-(2 hydroxyl-4-methylthio)butyric acid; MetaCyc CPD0-1484
7,8-diketopelargonate (cpd26179): formula C9H13O4, charge -1, mass 186.0; SMILES CC(=O)C(=O)CCCCCC(=O)[O-]; InChIKey LUCODFUPVSYZRC-UHFFFAOYSA-M; synonyms 7,8-diketopelargonic acid; MetaCyc CPD0-1485
rCdRP (cpd26180): formula C12H15NO9P, charge -3, mass 351.0; SMILES O=C([O-])c1ccccc1NCC(O)C(O)C(O)COP(=O)([O-])[O-]; InChIKey AULMJMUNCOBRHC-UHFFFAOYSA-K; synonyms reduced-1-[(2-carboxyphenyl)amino]-1-deoxyribulose 5-phosphate,; MetaCyc CPD0-1486
5-fluoroanthranilate (cpd26181): formula C7H5FNO2, charge -1, mass 155.0; SMILES Nc1ccc(F)cc1C(=O)[O-]; InChIKey FPQMGQZTBWIHDN-UHFFFAOYSA-M; synonyms 5-fluoroanthranilic acid; MetaCyc CPD0-1487
5-methylanthranilate (cpd26182): formula C8H8NO2, charge -1, mass 151.0; SMILES Cc1ccc(N)c(C(=O)[O-])c1; InChIKey NBUUUJWWOARGNW-UHFFFAOYSA-M; synonyms 5-methylanthranilic acid; MetaCyc CPD0-1488
4-methylanthranilate (cpd26183): formula C8H8NO2, charge -1, mass 151.0; SMILES Cc1ccc(C(=O)[O-])c(N)c1; InChIKey RPGKFFKUTVJVPY-UHFFFAOYSA-M; synonyms 4-methylanthranilic acid; MetaCyc CPD0-1489
ribavirin-5'-monophosphate (cpd26184): formula C8H11N4O8P, charge -2, mass 324.0; SMILES NC(=O)c1ncn(C2OC(COP(=O)([O-])[O-])C(O)C2O)n1; InChIKey SDWIOXKHTFOULX-UHFFFAOYSA-L; MetaCyc CPD0-1492
3-deaza-GMP (cpd26185): formula C11H13N4O8P, charge -2, mass 362.0; SMILES Nc1cc2c(ncn2[C@@H]2O[C@H](COP(=O)([O-])[O-])[C@@H](O)[C@H]2O)c(=O)[nH]1; InChIKey SMOXFGDCBYPWTB-MGUDNFKCSA-L; MetaCyc CPD0-1493
N-amino DAP (cpd26186): formula C7H14N3O4, charge -1, mass 205.0; SMILES NNC(CCCC([NH3+])C(=O)[O-])C(=O)[O-]; InChIKey JYSXYTKSKLJMIO-UHFFFAOYSA-M; MetaCyc CPD0-1498
N-hydroxy DAP (cpd26187): formula C7H13N2O5, charge -1, mass 206.0; SMILES [NH3+]C(CCCC(NO)C(=O)[O-])C(=O)[O-]; InChIKey YCDSWADGJKMVHC-UHFFFAOYSA-M; MetaCyc CPD0-1499
4-methylene DAP (cpd26188): formula C8H14N2O4, charge 0, mass 202.0; SMILES C=C(CC([NH3+])C(=O)[O-])CC([NH3+])C(=O)[O-]; InChIKey XHOSYVGVHNEHGK-UHFFFAOYSA-N; synonyms 4-methylene diaminopimelate; MetaCyc CPD0-1500
(2S,3R,6S)-3-fluoro-2,6-diaminopimelate (cpd26189): formula C7H13FN2O4, charge 0, mass 208.0; SMILES [NH3+][C@@H](CC[C@@H](F)[C@@H]([NH3+])C(=O)[O-])C(=O)[O-]; InChIKey ZQKLVBKCIIPVLC-MROZADKFSA-N; synonyms (2S,3R,6S)-3-fluoro-2,6-diaminopimelic acid; MetaCyc CPD0-1501
3-chlorodiaminopimelate (cpd26190): formula C7H13ClN2O4, charge 0, mass 224.0; SMILES [NH3+][C@@H](CC[C@@H](Cl)[C@@H]([NH3+])C(=O)[O-])C(=O)[O-]; InChIKey UZCHFKQDEKHHGI-MROZADKFSA-N; synonyms 3-chlorodiaminopimelic acid; MetaCyc CPD0-1502
ketodeoxyheptonate (cpd26191): formula C7H11O8, charge -1, mass 224.0; SMILES O=C([O-])C(=O)C[C@@H](O)[C@@H](O)[C@H](O)C(O)O; InChIKey USHNLTGMTNFRGE-GMSGWIQWSA-M; MetaCyc CPD0-1506
3-methoxyalanine (cpd26192): formula C4H9NO3, charge 0, mass 119.0; SMILES COCC([NH3+])C(=O)[O-]; InChIKey KNTFCRCCPLEUQZ-UHFFFAOYSA-N; synonyms O-methyl-DL-serine; O-methylserine; serine, o-methyl-; MetaCyc CPD0-1507
5-iodo-2'-dUMP (cpd26193): formula C9H10IN2O8P, charge -2, mass 434.0; SMILES O=c1[nH]c(=O)n([C@H]2C[C@H](O)[C@@H](COP(=O)([O-])[O-])O2)cc1I; InChIKey WXFYBFRZROJDLL-RRKCRQDMSA-L; MetaCyc CPD0-1508
antizyme (cpd26195): MetaCyc CPD0-1515
alpha-oxo-1-carboxy-4-tetrahydrothiopyranpropanoate S-oxide (cpd26196): formula C9H10O6S, charge -2, mass 248.0; SMILES O=C([O-])C(=O)CC1(C(=O)[O-])CCS(=O)CC1; InChIKey HAMRDPXCYXXHDV-UHFFFAOYSA-L; synonyms alpha-oxo-1-carboxy-4-tetrahydrothiopyranpropanoic acid S-oxide; MetaCyc CPD0-1524
alpha-oxo-1-carboxy-5,6-dihydrothiopyranpropanoate S-oxide (cpd26197): formula C9H8O6S, charge -2, mass 246.0; SMILES O=C([O-])C(=O)CC1(C(=O)[O-])C=CS(=O)CC1; InChIKey CASDQHBWCWAVHW-UHFFFAOYSA-L; synonyms alpha-oxo-1-carboxy-5,6-dihydrothiopyranpropanoic acid S-oxide; MetaCyc CPD0-1525
(2R,3R,6S)-3-fluoro-2,6-diaminopimelate (cpd26198): formula C7H13FN2O4, charge 0, mass 208.0; SMILES [NH3+][C@H](C(=O)[O-])[C@H](F)CC[C@H]([NH3+])C(=O)[O-]; InChIKey ZQKLVBKCIIPVLC-WISUUJSJSA-N; MetaCyc CPD0-1530
(2S,3S,6S)-3-fluoro-2,6-diaminopimelate (cpd26199): formula C7H13FN2O4, charge 0, mass 208.0; SMILES [NH3+][C@@H](CC[C@H](F)[C@@H]([NH3+])C(=O)[O-])C(=O)[O-]; InChIKey ZQKLVBKCIIPVLC-VAYJURFESA-N; MetaCyc CPD0-1532
(2R,3S,6S)-3-fluoro-2,6-diaminopimelate (cpd26200): formula C7H13FN2O4, charge 0, mass 208.0; SMILES [NH3+][C@H](C(=O)[O-])[C@@H](F)CC[C@H]([NH3+])C(=O)[O-]; InChIKey ZQKLVBKCIIPVLC-YUPRTTJUSA-N; MetaCyc CPD0-1533
(2S,3R,6S)-2,6-diamino-3-hydroxydiaminopimelate (cpd26201): formula C7H14N2O5, charge 0, mass 206.0; SMILES [NH3+][C@H](C(=O)[O-])C(O)CC[C@H]([NH3+])C(=O)[O-]; InChIKey JHMRHRMTDUWTBU-DSDZBIDZSA-N; MetaCyc CPD0-1535
(2R,3S,6S)-2,6-diamino-3-hydroxy-diaminopimelate (cpd26202): formula C7H14N2O5, charge 0, mass 206.0; SMILES [NH3+][C@@H](CC[C@H](O)[C@@H]([NH3+])C(=O)[O-])C(=O)[O-]; InChIKey JHMRHRMTDUWTBU-VAYJURFESA-N; MetaCyc CPD0-1536
2-(4-amino-4-carboxybutyl)aziridine-2-carboxylate (cpd26203): formula C8H14N2O4, charge 0, mass 202.0; SMILES [NH3+][C@@H](CCC[C@@]1(C(=O)[O-])C[NH2+]1)C(=O)[O-]; InChIKey PZLRXNWCQLUSBF-XNCJUZBTSA-N; synonyms 2-(4-amino-4-carboxybutyl)aziridine-2-carboxylic acid; aziridino-DAP; MetaCyc CPD0-1537
L-2-amino-2-carboxyethane-sulfonamide (cpd26204): formula C3H8N2O4S, charge 0, mass 168.0; SMILES NS(=O)(=O)CC([NH3+])C(=O)[O-]; InChIKey WDOCIKSRUBWQFT-UHFFFAOYSA-N; MetaCyc CPD0-1540
5-diazo-4-oxo-norvaline (cpd26205): formula C5H8N3O3, charge 1, mass 157.0; SMILES N=[N+]=CC(=O)CC([NH3+])C(=O)[O-]; InChIKey DJBUTWZIMBKSOL-UHFFFAOYSA-O; MetaCyc CPD0-1541
7-methyl-L-tryptophan (cpd26206): formula C12H14N2O2, charge 0, mass 218.0; SMILES Cc1cccc2c(C[C@H]([NH3+])C(=O)[O-])c[nH]c12; InChIKey KBOZNJNHBBROHM-JTQLQIEISA-N; MetaCyc CPD0-1544
bolton and Hunter derivative of ampicillin (cpd26208): formula C25H25IN3O6S, charge -1; SMILES CC1(C)S[C@@H]2[C@H](NC(=O)[C@H](NC(=O)CCc3ccc(O)c(I)c3)c3ccccc3)C(=O)N2[C@H]1C(=O)[O-]; InChIKey HCASKMUQEBNHRJ-ISHFTEKXSA-M; synonyms iodinated Bolton and Hunter derivative of ampicillin; MetaCyc CPD0-1546; reaction: Ampicillin + iodinated Bolton-Hunter reagent <=> H+ + bolton and Hunter derivative of ampicillin + N-hydroxysuccinimide (rxn59956)
3-propylphosphoenolpyruvate (cpd26210): formula C6H8O6P, charge -3, mass 210.0; SMILES CCCC=C(OP(=O)([O-])[O-])C(=O)[O-]; InChIKey LBHRVXNJFHUZKK-UHFFFAOYSA-K; MetaCyc CPD0-1554
3-methylphosphoenolpyruvate (cpd26211): formula C4H4O6P, charge -3, mass 182.0; SMILES C/C=C(\OP(=O)([O-])[O-])C(=O)[O-]; InChIKey FGYIHYXZLMDROB-IHWYPQMZSA-K; synonyms phosphoenol-2-oxobutyrate; MetaCyc CPD0-1555
1,4-Cyclohexadiene-1-propanoic acid, alpha-amino-, (S)- (cpd26212): formula C9H13NO2, charge 0, mass 167.0; SMILES [NH3+]C(CC1C=CCC=C1)C(=O)[O-]; InChIKey IZKPUUZAGQLNCR-UHFFFAOYSA-N; synonyms Dihydrophenylalanine; L-3-(2,5-Cyclohexadienyl)alanine; L-dihydrophenylalanine; MetaCyc CPD0-1557
beta-2-thienyl-D,L-Alanine (cpd26213): formula C7H9NO2S, charge 0, mass 171.0; SMILES [NH3+]C(Cc1cccs1)C(=O)[O-]; InChIKey WTOFYLAWDLQMBZ-UHFFFAOYSA-N; MetaCyc CPD0-1558
S-benzyl-D-cysteine (cpd26215): formula C10H13NO2S, charge 0, mass 211.0; SMILES [NH3+][C@H](CSCc1ccccc1)C(=O)[O-]; InChIKey GHBAYRBVXCRIHT-SECBINFHSA-N; MetaCyc CPD0-1565
S-phenyl-D-cysteine (cpd26216): formula C9H11NO2S, charge 0, mass 197.0; SMILES [NH3+][C@H](CSc1ccccc1)C(=O)[O-]; InChIKey XYUBQWNJDIAEES-MRVPVSSYSA-N; MetaCyc CPD0-1566
sn-butyl-D-cysteine (cpd26217): formula C7H15NO2S, charge 0, mass 177.0; SMILES CCCCSC[C@@H]([NH3+])C(=O)[O-]; InChIKey FFGXHYXBEDRCNM-ZCFIWIBFSA-N; MetaCyc CPD0-1567
S-propyl-D-cysteine (cpd26218): formula C6H13NO2S, charge 0, mass 163.0; SMILES CCCSC[C@@H]([NH3+])C(=O)[O-]; InChIKey WAAGBMYUYFBZIW-RXMQYKEDSA-N; MetaCyc CPD0-1568
S-methyl-D-cysteine (cpd26219): formula C4H9NO2S, charge 0, mass 135.0; SMILES CSC[C@@H]([NH3+])C(=O)[O-]; InChIKey IDIDJDIHTAOVLG-GSVOUGTGSA-N; MetaCyc CPD0-1570
L-thiazolidine-4-carboxylate (cpd26220): formula C4H6NO2S, charge -1, mass 133.0; SMILES O=C([O-])C1CSCN1; InChIKey DZLNHFMRPBPULJ-UHFFFAOYSA-M; synonyms T4C; gamma-thioproline; MetaCyc CPD0-1571
CPD0-1572 (cpd26221): formula C5H7O3, charge -1, mass 116.0; SMILES O=C([O-])C1CCCO1; InChIKey UJJLJRQIPMGXEZ-UHFFFAOYSA-M; MetaCyc CPD0-1572
DDF (cpd26222): formula C22H22N5O7, charge -1, mass 469.0; SMILES Nc1nc2ccc(CN(C=O)c3ccc(C(O)[NH2+][C@@H](CCC(=O)[O-])C(=O)[O-])cc3)cc2c(=O)[nH]1; InChIKey DZRNFMWYICVPEX-KKFHFHRHSA-M; synonyms N10-formyl-2,4-diaminodideazafolate; MetaCyc CPD0-1574
N10 -[5-'phosphoribosyl-1'-beta-aminocarbonylmethyl-1-thioacetyl]-5,8-dideazafolate (cpd26223): formula C29H29N6O15PS, charge -4, mass 768.0; SMILES Nc1nc2ccc(CN(C(=O)CSCC(=O)NC3OC(OP(=O)([O-])[O-])C(O)C3O)c3ccc(C(=O)NC(CCC(=O)[O-])C(=O)[O-])cc3)cc2c(=O)[nH]1; InChIKey MEHLTSQZYXHFJH-UHFFFAOYSA-J; synonyms beta-TGDDF; beta-thiogardideazafolate; MetaCyc CPD0-1575
N10-(bromoacetyl)-5,8-dideazafolate (cpd26224): formula C23H20BrN5O7, charge -2, mass 560.0; SMILES Nc1nc2ccc(CN(C(=O)CBr)c3ccc(C(=O)N[C@@H](CCC(=O)[O-])C(=O)[O-])cc3)cc2c(=O)[nH]1; InChIKey WQQZMTLUQMKEPJ-KRWDZBQOSA-L; MetaCyc CPD0-1576
1,2-diaminopropionate (cpd26225): formula C3H9N2O, charge 1, mass 88.0; SMILES CC([NH3+])C(N)=O; InChIKey HQMLIDZJXVVKCW-UHFFFAOYSA-O; synonyms 1,2-diaminopropanoate; 1,2-diaminopropionic acid; alaninamide; MetaCyc CPD0-1578
2-trans-decen-4-ynoyl-CoA (cpd26226): MetaCyc CPD0-1580
2,4-diamino-6-ethyl-5,3'-(2-cyclohexylphenoxy)prop-1'-yloxypyrimidine (cpd26227): formula C23H33N4O3, charge 1, mass 412.0; SMILES CCc1[nH+]c(N)nc(N)c1OCCCOc1ccccc1C1CCC(C(C)=O)CC1; InChIKey GKVIGLISMFSOPU-UHFFFAOYSA-O; MetaCyc CPD0-1584